Pathway figure: Schematic diagram illustrates the putative mechanism for BDNF signaling in mediating CGRP expression in DRG
Paper: Phospholipase C gamma mediates endogenous brain-derived neurotrophic factor-regulated calcitonin gene-related peptide expression in colitis-induced visceral pain. Fiza Hashmi, et al. Mol Pain. 2016;12:1744806916657088. PMC4955977, F8
Text mining of the figure suggests these Homo sapiens genes: CREB5, PRKD3, BDNF, PRKCQ, PRKCZ, CREB3, PLCG1, PLCG2, S100A12, PRKCI, PRKCB, CREB1, NTRK2, CREB3L1, CREM, CREB3L4, ATF1, PRKCA, CREB3L3, PRKCH, PRKCD, CREB3L2, ATF2, PRKCG, PRKCE

Caption: Schematic diagram illustrates the putative mechanism for BDNF signaling in mediating CGRP expression in DRG. Endogenously elevated BDNF in sensory neurons upon visceral inflammation (colitis in the present study) binds to TrkB and activates the PLCγ pathway which leads to Ca2+ mobilization and Ca2+ dependent CREB phosphorylation. Activity of CREB further contributes to CGRP up-regulation in primary afferent neurons.
